References for The Coronavirus Viroporin E Protein (Viroporin E) Family (TC 1.A.65)

Alcaraz, A. and J.L. Nieva. (2025). Viroporins: discovery, methods of study, and mechanisms of host-membrane permeabilization. Q. Rev. Biophys. 58: e1.
Berta, B., H. Tordai, G.L. Lukács, B. Papp, &.#.1.9.3.;. Enyedi, R. Padányi, and T. Hegedűs. (2024). SARS-CoV-2 envelope protein alters calcium signaling via SERCA interactions. Sci Rep 14: 21200.
Breitinger, U., N.K.M. Ali, H. Sticht, and H.G. Breitinger. (2021). Inhibition of SARS CoV Envelope Protein by Flavonoids and Classical Viroporin Inhibitors. Front Microbiol 12: 692423.
Cabrera-Garcia, D., R. Bekdash, G.W. Abbott, M. Yazawa, and N.L. Harrison. (2021). The envelope protein of SARS-CoV-2 increases intra-Golgi pH and forms a cation channel that is regulated by pH. J. Physiol. 599: 2851-2868.
Cao, Y., R. Yang, W. Wang, I. Lee, R. Zhang, W. Zhang, J. Sun, B. Xu, and X. Meng. (2020). Computational Study of the Ion and Water Permeation and Transport Mechanisms of the SARS-CoV-2 Pentameric E Protein Channel. Front Mol Biosci 7: 565797.
Castaño-Rodriguez, C., J.M. Honrubia, J. Gutiérrez-Álvarez, M.L. DeDiego, J.L. Nieto-Torres, J.M. Jimenez-Guardeño, J.A. Regla-Nava, R. Fernandez-Delgado, C. Verdia-Báguena, M. Queralt-Martín, G. Kochan, S. Perlman, V.M. Aguilella, I. Sola, and L. Enjuanes. (2018). Role of Severe Acute Respiratory Syndrome Coronavirus Viroporins E, 3a, and 8a in Replication and Pathogenesis. mBio 9:.
Cheng, F.J., C.Y. Ho, T.S. Li, Y. Chen, Y.L. Yeh, Y.L. Wei, T.K. Huynh, B.R. Chen, H.Y. Ko, C.S. Hsueh, M. Tan, Y.C. Wu, H.C. Huang, C.H. Tang, C.H. Chen, C.Y. Tu, and W.C. Huang. (2023). Umbelliferone and eriodictyol suppress the cellular entry of SARS-CoV-2. Cell Biosci 13: 118.
Dregni, A.J., M.J. McKay, W. Surya, M. Queralt-Martin, J. Medeiros-Silva, H.K. Wang, V. Aguilella, J. Torres, and M. Hong. (2023). The Cytoplasmic Domain of the SARS-CoV-2 Envelope Protein Assembles into a β-Sheet Bundle in Lipid Bilayers. J. Mol. Biol. 435: 167966.
Harrison, N.L., G.W. Abbott, M. Gentzsch, A. Aleksandrov, A. Moroni, G. Thiel, S. Grant, C.G. Nichols, H.A. Lester, A. Hartel, K. Shepard, D.C. Garcia, and M. Yazawa. (2022). How many SARS-CoV-2 "viroporins" are really ion channels? Commun Biol 5: 859.
Henke, W., H. Waisner, S.P. Arachchige, M. Kalamvoki, and E. Stephens. (2022). The Envelope Proteins from SARS-CoV-2 and SARS-CoV Potently Reduce the Infectivity of Human Immunodeficiency Virus type 1 (HIV-1). Res Sq.
Hong, M., V. Mandala, M. McKay, A. Shcherbakov, A. Dregni, and A. Kolocouris. (2020). Structure and Drug Binding of the SARS-CoV-2 Envelope Protein in Phospholipid Bilayers. Res Sq.
Jalily, P.H., H. Jalily Hasani, and D. Fedida. (2022). In Silico Evaluation of Hexamethylene Amiloride Derivatives as Potential Luminal Inhibitors of SARS-CoV-2 E Protein. Int J Mol Sci 23:.
Lu, H., Z. Liu, X. Deng, S. Chen, R. Zhou, R. Zhao, R. Parandaman, A. Thind, J. Henley, L. Tian, J. Yu, L. Comai, P. Feng, and W. Yuan. (2023). Potent NKT cell ligands overcome SARS-CoV-2 immune evasion to mitigate viral pathogenesis in mouse models. PLoS Pathog 19: e1011240.
Madan, V., J. García Mde, M.A. Sanz, and L. Carrasco. (2005). Viroporin activity of murine hepatitis virus E protein. FEBS Lett. 579(17):3607-3612.
Mandala, V.S., M.J. McKay, A.A. Shcherbakov, A.J. Dregni, A. Kolocouris, and M. Hong. (2020). Structure and drug binding of the SARS-CoV-2 envelope protein transmembrane domain in lipid bilayers. Nat Struct Mol Biol 27: 1202-1208.
Medeiros-Silva, J., A.J. Dregni, N.H. Somberg, P. Duan, and M. Hong. (2023). Atomic structure of the open SARS-CoV-2 E viroporin. Sci Adv 9: eadi9007.
Medeiros-Silva, J., N.H. Somberg, H.K. Wang, M.J. McKay, V.S. Mandala, A.J. Dregni, and M. Hong. (2022). pH- and Calcium-Dependent Aromatic Network in the SARS-CoV-2 Envelope Protein. J. Am. Chem. Soc. 144: 6839-6850.
Nieto-Torres JL., Verdia-Baguena C., Jimenez-Guardeno JM., Regla-Nava JA., Castano-Rodriguez C., Fernandez-Delgado R., Torres J., Aguilella VM. and Enjuanes L. (2015). Severe acute respiratory syndrome coronavirus E protein transports calcium ions and activates the NLRP3 inflammasome. Virology. 485:330-9.
Park, S.H., H. Siddiqi, D.V. Castro, A.A. De Angelis, A.L. Oom, C.A. Stoneham, M.K. Lewinski, A.E. Clark, B.A. Croker, A.F. Carlin, J. Guatelli, and S.J. Opella. (2021). Interactions of SARS-CoV-2 envelope protein with amilorides correlate with antiviral activity. PLoS Pathog 17: e1009519.
Ruch, T.R. and C.E. Machamer. (2012). A single polar residue and distinct membrane topologies impact the function of the infectious bronchitis coronavirus e protein. PLoS Pathog 8: e1002674.
Scott, C. and S. Griffin. (2015). Viroporins: structure, function and potential as antiviral targets. J Gen Virol 96: 2000-2027.
Somberg, N.H., J. Medeiros-Silva, H. Jo, J. Wang, W.F. DeGrado, and M. Hong. (2023). Hexamethylene Amiloride Binds the SARS-CoV-2 Envelope Protein at the Protein-Lipid Interface. Protein. Sci. e4755. [Epub: Ahead of Print]
Somberg, N.H., W.W. Wu, J. Medeiros-Silva, A.J. Dregni, H. Jo, W.F. DeGrado, and M. Hong. (2022). SARS-CoV-2 Envelope Protein Forms Clustered Pentamers in Lipid Bilayers. Biochemistry 61: 2280-2294.
Surya, W., E. Tavares-Neto, A. Sanchis, M. Queralt-Martín, A. Alcaraz, J. Torres, and V.M. Aguilella. (2023). The Complex Proteolipidic Behavior of the SARS-CoV-2 Envelope Protein Channel: Weak Selectivity and Heterogeneous Oligomerization. Int J Mol Sci 24:.
Surya, W., Y. Li, C. Verdià-Bàguena, V.M. Aguilella, and J. Torres. (2015). MERS coronavirus envelope protein has a single transmembrane domain that forms pentameric ion channels. Virus Res 201: 61-66.
Takano T., Nakano K., Doki T. and Hohdatsu T. (2015). Differential effects of viroporin inhibitors against feline infectious peritonitis virus serotypes I and II. Arch Virol. 160(5):1163-70.
To, J., W. Surya, T.S. Fung, Y. Li, C. Verdià-Bàguena, M. Queralt-Martin, V.M. Aguilella, D.X. Liu, and J. Torres. (2016). Channel inactivating mutations and their revertant mutants in the envelope protein of the infectious bronchitis virus. J. Virol. [Epub: Ahead of Print]
Torres, J., K. Parthasarathy, X. Lin, R. Saravanan, A. Kukol, and D.X. Liu. (2006). Model of a putative pore: the pentameric α-helical bundle of SARS coronavirus E protein in lipid bilayers. Biophys. J. 91: 938-947.
Torres, J., U. Maheswari, K. Parthasarathy, L. Ng, D.X. Liu, and X. Gong. (2007). Conductance and amantadine binding of a pore formed by a lysine-flanked transmembrane domain of SARS coronavirus envelope protein. Protein. Sci. 16: 2065-2071.
Townsend, J.A., O. Fapohunda, Z. Wang, H. Pham, M.T. Taylor, B. Kloss, S.H. Park, S. Opella, C.A. Aspinwall, and M.T. Marty. (2024). Differences in Oligomerization of the SARS-CoV-2 Envelope Protein, Poliovirus VP4, and HIV Vpu. Biochemistry. [Epub: Ahead of Print]
Verdia-Baguena C., Nieto-Torres JL., Alcaraz A., Dediego ML., Enjuanes L. and Aguilella VM. (2013). Analysis of SARS-CoV E protein ion channel activity by tuning the protein and lipid charge. Biochim Biophys Acta. 1828(9):2026-31.
Verdiá-Báguena, C., J.L. Nieto-Torres, A. Alcaraz, M.L. Dediego, J. Torres, V.M. Aguilella, and L. Enjuanes. (2012). Coronavirus E protein forms ion channels with functionally and structurally-involved membrane lipids. Virology 432: 485-494.
Wang, C.W. and W.B. Fischer. (2022). Rotational Dynamics of The Transmembrane Domains Play an Important Role in Peptide Dynamics of Viral Fusion and Ion Channel Forming Proteins-A Molecular Dynamics Simulation Study. Viruses 14:.
Yadav, R., C. Choudhury, Y. Kumar, and A. Bhatia. (2022). Virtual repurposing of ursodeoxycholate and chenodeoxycholate as lead candidates against SARS-Cov2-Envelope protein: A molecular dynamics investigation. J Biomol Struct Dyn 40: 5147-5158.
Yang, R., S. Wu, S. Wang, G. Rubino, J.D. Nickels, and X. Cheng. (2022). Refinement of SARS-CoV-2 envelope protein structure in a native-like environment by molecular dynamics simulations. Front Mol Biosci 9: 1027223.
Zhang, R., H. Qin, R. Prasad, R. Fu, H.X. Zhou, and T.A. Cross. (2023). Dimeric Transmembrane Structure of the SARS-CoV-2 E Protein. bioRxiv.
Zsidó, B.Z., R. Börzsei, V. Szél, and C. Hetényi. (2021). Determination of Ligand Binding Modes in Hydrated Viral Ion Channels to Foster Drug Design and Repositioning. J Chem Inf Model 61: 4011-4022.